CPD-12378 (cpd23380) in ModelSEED biochemistry

Synonyms: melanochrome

MetaCyc CPD-12378

Formed in:
- Indole-5,6-quinone + 5,6-Indolequinone-2-carboxylic acid <=> CPD-12378 (rxn21789)
- DHICA + DHI + Indole-5,6-quinone + 5,6-Indolequinone-2-carboxylic acid <=> CPD-12378 (rxn43110)
Consumed in:
- CPD-12378 <=> Eumelanin (rxn21834)